GRIA2
Organism: Homo sapiens

Complexes listed under this subunit:
1. 2AR-mGluR2 complex: ADRA2A, GRIA2 [CORUM, Compleat; PMID 18297054]
2. GRIA2 x3 [PDB; PDB:2wjx, PDB:3r7x, PDB:2xhd, PDB:5zg2, PDB:5zg0, PDB:5h8s, PDB:3rnn, PDB:5ybf]
3. GluA1-GluA2 AMPA receptor complex: GRIA1 x2, GRIA2 x2 [ComplexPortal; PMID 17506699, 34079129, 33450848, 14755292, 30872532]